Curated chemical-gene interactions, Comparative Toxicogenomics Database
Organism: Mus musculus

The compound results in increased expression of:
- Il2 (PMID 17306834)

The compound affects the activity of protein:
- Tnf (PMID 20383154)

Interactions in context:
- the compound inhibits the reaction [Olanzapine results in decreased expression of ACACA mRNA] (PMID 32652086)
- the compound inhibits the reaction [Olanzapine results in decreased expression of ADIPOQ protein] (PMID 32652086)
- the compound inhibits the reaction [Olanzapine results in decreased expression of AKT1 mRNA] (PMID 32652086)
- the compound inhibits the reaction [Acrolein results in increased expression of BAX protein] (PMID 24376112)
- the compound inhibits the reaction [Acrolein results in decreased expression of BCL2 protein] (PMID 24376112)
- the compound inhibits the reaction [Lidocaine results in increased secretion of CALCA protein] (PMID 18172555)
- TRPV1 protein affects the reaction [the compound results in decreased secretion of CALCA protein] (PMID 17082722)
- the compound inhibits the reaction [Acrolein results in increased cleavage of CASP3 protein] (PMID 24376112)
- the compound inhibits the reaction [Acrolein results in increased expression of CASP8 protein] (PMID 24376112)
- the compound inhibits the reaction [Capsaicin results in decreased secretion of CCL2 protein] (PMID 19798065)
- the compound inhibits the reaction [rutecarpine results in increased activity of and results in increased expression of CYP1A1 protein] (PMID 19853001)
- the compound inhibits the reaction [rutecarpine results in increased expression of CYP1A1 mRNA] (PMID 19853001)
- the compound inhibits the reaction [Acrolein results in increased expression of FASL protein] (PMID 24376112)
- the compound inhibits the reaction [Olanzapine results in increased expression of GFAP mRNA] (PMID 32652086)
- the compound inhibits the reaction [Olanzapine results in increased expression of GHRL protein] (PMID 32652086)
- the compound inhibits the reaction [Olanzapine results in increased expression of GHSR mRNA] (PMID 32652086)
- the compound inhibits the reaction [IFNG protein results in increased abundance of Nitric Oxide] (PMID 14530214)
- the compound inhibits the reaction [[IFNG protein results in increased abundance of Nitric Oxide] which results in increased expression of NOS2 protein] (PMID 14530214)
- the compound inhibits the reaction [IFNG results in increased activity of STAT1 protein] (PMID 14530214)
- the compound inhibits the reaction [IFNG results in increased expression of NOS2 protein] (PMID 14530214)
- the compound inhibits the reaction [[Ovalbumin co-treated with Formaldehyde] results in increased expression of and results in increased secretion of IL4 protein] (PMID 23671638)
- the compound inhibits the reaction [Capsaicin results in decreased secretion of IL6 protein] (PMID 19798065)
- the compound inhibits the reaction [Olanzapine results in increased expression of IL6 protein] (PMID 32652086)
- the compound inhibits the reaction [Olanzapine results in increased expression of LEP protein] (PMID 32652086)
- the compound inhibits the reaction [Lipopolysaccharides results in increased activity of MAPK1 protein] (PMID 14530214)
- the compound inhibits the reaction [Lipopolysaccharides results in increased activity of MAPK3 protein] (PMID 14530214)
- the compound inhibits the reaction [Acids results in increased activity of MPO protein] (PMID 16091555)
- the compound inhibits the reaction [Olanzapine results in increased expression of NFKB1 mRNA] (PMID 32652086)
- the compound inhibits the reaction [[Lipopolysaccharides results in increased abundance of Nitric Oxide] which results in increased expression of NOS2 protein] (PMID 14530214)
- the compound inhibits the reaction [Lipopolysaccharides results in increased expression of NOS2 mRNA] (PMID 14530214)
- the compound inhibits the reaction [Lipopolysaccharides results in increased expression of NOS2 protein] (PMID 14530214)
- the compound inhibits the reaction [Olanzapine results in increased expression of NPY mRNA] (PMID 32652086)
- the compound inhibits the reaction [Olanzapine results in decreased expression of PIK3R1 mRNA] (PMID 32652086)
- the compound inhibits the reaction [Olanzapine results in decreased expression of POMC mRNA] (PMID 32652086)
- the compound inhibits the reaction [Olanzapine results in increased expression of PRKAG2 mRNA] (PMID 32652086)
- the compound inhibits the reaction [Lipopolysaccharides results in increased expression of PTGS2 mRNA] (PMID 14530214)
- the compound inhibits the reaction [Lipopolysaccharides results in increased expression of PTGS2 protein] (PMID 14530214)
- the compound inhibits the reaction [[Lipopolysaccharides results in increased expression of PTGS2 protein] which results in increased abundance of Dinoprostone] (PMID 14530214)
- the compound inhibits the reaction [Acids results in increased secretion of TAC1 protein] (PMID 16091555)
- the compound inhibits the reaction [[Ovalbumin co-treated with Formaldehyde] results in increased expression of TAC1 protein] (PMID 23671638)
- the compound inhibits the reaction [Acids affects the localization of TACR1 protein] (PMID 16091555)
- the compound inhibits the reaction [Olanzapine results in increased expression of TNF protein] (PMID 32652086)
- the compound inhibits the reaction [Capsaicin results in increased expression of TNFRSF1A protein] (PMID 19531269)
- the compound inhibits the reaction [resiniferatoxin results in increased expression of TNFRSF1A protein] (PMID 19531269)
- the compound binds to and results in decreased activity of TRPV1 protein (PMID 19904815, 23747933)
- the compound inhibits the reaction [Capsaicin results in increased activity of TRPV1 protein] (PMID 12196566, 21908651)
- the compound inhibits the reaction [Olanzapine results in increased expression of TRPV1 mRNA] (PMID 32652086)
- TRPV1 protein affects the susceptibility to [Phenylephrine co-treated with the compound] (PMID 17082722)

Effects on cell and tissue processes:
- the compound results in decreased behavioral response to chemical pain, in Eye (PMID 23264033)
- [the compound results in decreased behavioral response to chemical pain] which results in decreased susceptibility to Capsaicin, in Eye (PMID 23264033)
- the compound inhibits the reaction [Spider Venoms results in increased behavioral response to pain], in Foot (PMID 30261224)
- the compound inhibits the reaction [Olanzapine results in decreased cholesterol homeostasis], in Serum (PMID 32652086)
- the compound inhibits the reaction [[Olanzapine results in decreased cholesterol homeostasis] which results in increased abundance of Cholesterol, LDL], in Serum (PMID 32652086)
- the compound inhibits the reaction [[Ovalbumin co-treated with Formaldehyde] results in increased eosinophil extravasation], in Lung (PMID 23671638)
- the compound affects excitatory postsynaptic potential, in Dentate Gyrus, Neurons (PMID 17651868)
- [the compound co-treated with Capsaicin] affects excitatory postsynaptic potential, in Dentate Gyrus, Neurons (PMID 17651868)
- the compound inhibits the reaction [Olanzapine results in increased fat pad development], in Intra-Abdominal Fat (PMID 32652086)
- the compound inhibits the reaction [[Ovalbumin co-treated with Formaldehyde] results in increased interleukin-1 beta production], in Lung (PMID 23671638)
- the compound inhibits the reaction [[Ovalbumin co-treated with Formaldehyde] results in increased interleukin-4 production], in Lung (PMID 23671638)
- the compound inhibits the reaction [Olanzapine results in increased negative regulation of heat generation], in Body Regions (PMID 32652086)
- the compound inhibits the reaction [[Olanzapine results in increased negative regulation of heat generation] which results in decreased temperature homeostasis], in Body Regions (PMID 32652086)
- the compound inhibits the reaction [Olanzapine results in increased negative regulation of locomotion involved in locomotory behavior], in Body Regions (PMID 32652086)
- the compound inhibits the reaction [Olanzapine results in increased positive regulation of eating behavior] (PMID 32652086)
- the compound inhibits the reaction [Olanzapine results in increased positive regulation of insulin secretion], in Serum (PMID 32652086)
- the compound inhibits the reaction [Olanzapine results in increased positive regulation of multicellular organism growth], in Body Regions (PMID 32652086)
- the compound inhibits the reaction [Vincristine promotes the reaction [KNG1 protein results in increased transmission of nerve impulse]], in Jejunum, Mesentery, Neurons (PMID 38458354)
- the compound inhibits the reaction [Vincristine promotes the reaction [KNG1 protein results in increased transmission of nerve impulse]], in Colon, Mesentery, Neurons (PMID 38458354)
- the compound inhibits the reaction [Vincristine promotes the reaction [Serotonin results in increased transmission of nerve impulse]], in Jejunum, Mesentery, Neurons (PMID 38458354)
- the compound inhibits the reaction [Vincristine results in increased transmission of nerve impulse], in Jejunum, Mesentery, Neurons (PMID 38458354)
- the compound inhibits the reaction [Vincristine results in increased transmission of nerve impulse], in Colon, Mesentery, Neurons (PMID 38458354)
- the compound inhibits the reaction [Olanzapine results in decreased triglyceride homeostasis], in Serum (PMID 32652086)
- the compound inhibits the reaction [[Olanzapine results in decreased triglyceride homeostasis] which results in increased abundance of Triglycerides], in Serum (PMID 32652086)

Compound: capsazepine (MeSH C071423)
